Source: MetaCyc pathway diagram

Processes:
1. campesterol => campest-4-en-3β-ol
   catalysed by: Δ5-Δ4-isomerase
2. NAD+ + campest-4-en-3β-ol => H+ + NADH + campest-4-en-3-one
   catalysed by: 3β-hydroxysteroid dehydrogenase
3. NADPH + H+ + campest-4-en-3-one => (5α)-campestan-3-one + NADP+
   catalysed by: DET2
4. A(H2) + (5α)-campestan-3-one => A + campestanol
5. NADPH + H+ + O2 + campestanol => H2O + NADP+ + 6-deoxocathasterone
   catalysed by: DWF4
6. A(H2) + O2 + 6-deoxocathasterone => 6-deoxoteasterone + A + H2O
   catalysed by: CPD
7. O2 + A(H2) + campestanol => (6α)-hydroxycampestanol + A + H2O
8. O2 + 3-dehydro-6-deoxoteasterone + NADPH + H+ => H2O + NADP+ + 3-dehydro-6-hydroxyteasterone
   catalysed by: brassinolide synthase; BR6ox
9. NADP+ + 3-dehydro-6-hydroxyteasterone => 3-dehydroteasterone + H+ + NADPH
   catalysed by: BR6ox; brassinolide synthase
10. A(H2) + 3-dehydroteasterone => A + teasterone
11. 6-oxocampestanol + H+ + O2 + NADPH => cathasterone + H2O + NADP+
   catalysed by: DWF4
12. cathasterone + A(H2) + O2 => teasterone + H2O + A
   catalysed by: CPD
13. A(H2) + 3-dehydro-6-deoxoteasterone => A + 6-deoxotyphasterol
14. 6-deoxotyphasterol + A(H2) + O2 => 6-deoxocastasterone + H2O + A
   catalysed by: CYP90C1; CYP90D1
15. 3-dehydroteasterone + A(H2) => A + typhasterol
16. A(H2) + 3-dehydro-6-deoxoteasterone => 6-deoxoteasterone + A
17. (6α)-hydroxycampestanol + A => 6-oxocampestanol + A(H2)
18. O2 + 6-deoxotyphasterol + H+ + NADPH => 6-hydroxytyphasterol + NADP+ + H2O
   catalysed by: brassinolide synthase; BR6ox
19. NADP+ + 6-hydroxytyphasterol => typhasterol + H+ + NADPH
   catalysed by: BR6ox; brassinolide synthase
20. A(H2) + O2 + typhasterol => castasterone + A + H2O
   catalysed by: CYP90C1; CYP90D1
21. O2 + H+ + 6-deoxocastasterone + NADPH => 6α-hydroxy-castasterone + H2O + NADP+
   catalysed by: brassinolide synthase; BR6ox
22. NADP+ + 6α-hydroxy-castasterone => NADPH + castasterone + H+
   catalysed by: brassinolide synthase; BR6ox
23. H+ + NADPH + O2 + castasterone => brassinolide + H2O + NADP+
   catalysed by: brassinolide synthase
24. 6-deoxoteasterone + H+ + O2 + NADPH => H2O + NADP+ + 6-hydroxyteasterone
   catalysed by: BR6ox; brassinolide synthase
25. NADP+ + 6-hydroxyteasterone => teasterone + NADPH + H+
   catalysed by: BR6ox; brassinolide synthase

The pathway described above is: brassinolide biosynthesis I

Identifier: PWY-699
